Source: MetaCyc pathway diagram

Processes:
1. 4-coumarate + ATP + coenzyme A => 4-coumaroyl-CoA + diphosphate + AMP
   catalysed by: 4-coumarate--CoA ligase 1; 4CL3; 4-coumarate coenzyme A ligase (needs or is activated by Mg2+); sinapate coenzyme A ligase / 4-coumarate coenzyme A ligase; FerA; cinnamate:CoA ligase [peroxisome] (needs or is activated by K+ [peroxisome], Mg2+ [peroxisome]); cinnamate:CoA ligase [peroxisome]; 4CL2; 4-coumarate coenzyme A ligase 1; CouB; 4-coumarate coenzyme A ligase
2. 3 malonyl-CoA + 3 H+ + 4-coumaroyl-CoA => 3 CO2 + 4 coenzyme A + naringenin chalcone
   catalysed by: TT4; naringenin-chalcone synthase; chalcone synthase; CHS_H1; aromatic polyketide synthase
3. naringenin chalcone => (2S)-naringenin
   catalysed by: chalcone isomerase; chalcone isomerase 1; AT5g66220; TT5
4. (2S)-naringenin + 2-oxoglutarate + O2 => (+)-dihydrokaempferol + succinate + CO2
   catalysed by: flavonol synthase/flavanone 3-dioxygenase (needs or is activated by 2-chloroethylphosphonate, sucrose, salicylate, 2-cis-abscisate); TT6; FHT; flavonol synthase/flavanone 3-dioxygenase
5. 4 H+ + 4-coumaroyl-CoA + NADPH + 3 malonyl-CoA => H2O + 3 CO2 + NADP+ + isoliquiritigenin + 4 coenzyme A
   catalysed by: chalcone synthase; chalcone reductase; chalcone reductase [cytoplasm]

The pathway described above is: flavonoid biosynthesis

Identifier: PWY1F-FLAVSYN
